Compound: Tulobuterol hydrochloride
KEGG compound C12798

Properties:
Formula: C12H18ClNO. HCl
Exact mass: 263.0844
Mol weight: 264.19

Comment:
Same as: D01362

Cross-references:
CAS: 56776-01-3
PubChem: 583187
NIKKAJI: J215.395E
